HDAC9 (histone deacetylase 9)
Signalling relations curated in SPIKE. Organism: Homo sapiens.

Member of: Class II HDACs  (family); HDACs (family)
Interacts with: ETV6 [PMID 12590135]; CTBP1 (IP) [PMID 16713569]; HDAC3 [PMID 12590135, 15194749]; MEF2C (Y2H) [PMID 20936779]; YWHAZ (Y2H) [PMID 20936779]; YWHAE (Y2H) [PMID 20936779]; BCL6 (Y2H) [PMID 12590135, 17145710]; HDAC4 [PMID 12590135, 15194749]; HDAC7 [PMID 15194749]; NCOR1 (IP) [PMID 16713569]; HDAC5 [PMID 15194749]